D-alanine biosynthesis in Listeria monocytogenes serotype 1/2a (strain 10403S)

Class: Amino-acid biosynthesis

Sub-pathway: D-alanine from L-alanine
Step 1 of 1: Alanine racemase, gene alr (LMRG_02310), UniProt G2K4Q7, EC 5.1.1.1
  L-alanine = D-alanine [RHEA:20249]
  Cofactors: pyridoxal 5'-phosphate
  Function: Catalyzes the interconversion of L-alanine and D-alanine. May also act on other amino acids.
  Evidence for the pathway: by sequence model
